EC 3.7.1.10: cyclohexane-1,3-dione hydrolase

Class: Hydrolases (EC 3.-.-.-) > Acting on carbon-carbon bonds (EC 3.7.-.-) > In ketonic substances (EC 3.7.1.-)
Reaction catalysed:
- cyclohexane-1,3-dione + H2O = 5-oxohexanoate + H(+)
Rhea reactions: cyclohexane-1,3-dione + H2O = 5-oxohexanoate + H(+) (RHEA:16473)
Comments:
- Highly specific; does not act on other dione derivatives of cyclohexane, cyclopentane or cycloheptane.
